Pathway figure: APP and Αβ Metabolism.
Paper: The Alzheimer’s Disease Amyloid-Beta Hypothesis in Cardiovascular Aging and Disease. Dimitrios A. Stakos, et al. J Am Coll Cardiol. 2020 Mar 3;75(8):952-967. PMC7042886, F2
Automatic matches of the figure's words to Homo sapiens gene names (unchecked): APP, ACE, IDE, ATIC

Caption: APP and Αβ MetabolismFollowing (1) amyloid precursor protein (APP) gene transcription, (2) APP is cleaved in the nonamyloidogenic pathway (plasma membrane) by α- and γ- secretases or in the amyloidogenic pathway (endosomes) by β- and γ- secretases. The later pathway generates amyloid beta (Αβ) peptides that are released extracellularly. (3) Αβ accumulation in blood or tissues may result from enhanced production/cleavage or by (4) impaired degradation and/or (5) clearance. ACE = angiotensin converting enzyme; AICD = amyloid precursor protein intracellular domain; apoE = apolipoprotein E; HDL = high-density lipoprotein; IDE = insulin degrading enzyme; sAPP = soluble amyloid precursor protein.
